An enzyme class
Reactions measured:
- H2O + Benzoyl-Phe-Val-Arg-7-Amino-4-methylcoumarin <-> Benzoyl-Phe-Val-Arg + 7-Amino-4-methylcoumarin
- H2O + Benzyloxycarbonyl-phenylalanine-arginine 4-methylcoumarin-7-ylamide <-> Benzyloxycarbonyl-Phe-Arg + 7-Amino-4-methylcoumarin
- H2O + H-Arg-7-amino-4-methylcoumarin <-> Arginine + 7-Amino-4-methylcoumarin

EC 3.4.22.16, cathepsin H (SABIO-RK enzyme)
Other names: cathepsin B3; benzoylarginine-naphthylamide (BANA) hydrolase (obsolete); cathepsin Ba, aleurain; N-benzoylarginine-beta-naphthylamide hydrolase
Class: Hydrolases > Acting on peptide bonds (peptide hydrolases) > Cysteine endopeptidases